Participants:
- N-acetyl-L-glutamate 5-semialdehyde [2-acetamido-5-oxopentanoate]: CHEBI:29123; formula C7H10NO4, charge -1; SMILES CC(=O)N[C@@H](CCC=O)C(=O)[O-]
- H2O [water]: CHEBI:15377; formula H2O, charge 0; SMILES O
- L-glutamate 5-semialdehyde [L-glutamic 5-semialdehyde zwitterion]: CHEBI:58066; formula C5H9NO3, charge 0; SMILES [NH3+][C@@H](CCC=O)C(=O)[O-]
- acetate: CHEBI:30089; formula C2H3O2, charge -1; SMILES CC(=O)[O-]
Reaction SMILES (left to right): CC(=O)N[C@@H](CCC=O)C(=O)[O-].[H]O[H]>>[H]C(=O)CC[C@H]([NH3+])C(=O)[O-].CC(=O)[O-]
Status: approved, chemically balanced.

Literature: PMID:4872548, PMID:4891261, PMID:4598010

These participants make up RHEA:30503: N-acetyl-L-glutamate 5-semialdehyde + H2O = L-glutamate 5-semialdehyde + acetate
